Proteasomal Pup-dependent pathway in Mycobacterium leprae (strain TN)

Class: Protein degradation

Member: Proteasome-associated ATPase, gene mpa (ML1316), UniProt P46509
  Function: ATPase which is responsible for recognizing, binding, unfolding and translocation of pupylated proteins into the bacterial 20S proteasome core particle. May be essential for opening the gate of the 20S proteasome via an interaction with its C-terminus, thereby allowing substrate entry and access to the site of proteolysis. Thus, the C-termini of the proteasomal ATPase may function like a 'key in a lock' to induce gate opening and therefore regulate proteolysis.
  Evidence for the pathway: by sequence model
Member: Pup--protein ligase, gene pafA (ML1328), UniProt P54077, EC 6.3.1.19
  ATP + [prokaryotic ubiquitin-like protein]-L-glutamate + [protein]-L-lysine = ADP + phosphate + N(6)-([prokaryotic ubiquitin-like protein]-gamma-L-glutamyl)-[protein]-L-lysine.
  Evidence for the pathway: by sequence model
Member: Proteasome subunit alpha, gene prcA (ML1323), UniProt Q9S375
  Regulation: The formation of the proteasomal ATPase ARC-20S proteasome complex, likely via the docking of the C-termini of ARC into the intersubunit pockets in the alpha-rings, may trigger opening of the gate for substrate entry. Interconversion between the open-gate and close-gate conformations leads to a dynamic regulation of the 20S proteasome proteolysis activity.
  Location: Cytoplasm
  Function: Component of the proteasome core, a large protease complex with broad specificity involved in protein degradation.
  Evidence for the pathway: by sequence model
Member: Proteasome subunit beta, gene prcB (ML1322), UniProt Q49780, EC 3.4.25.1
  Cleavage of peptide bonds with very broad specificity.
  Regulation: The formation of the proteasomal ATPase ARC-20S proteasome complex, likely via the docking of the C-termini of ARC into the intersubunit pockets in the alpha-rings, may trigger opening of the gate for substrate entry. Interconversion between the open-gate and close-gate conformations leads to a dynamic regulation of the 20S proteasome proteolysis activity.
  Location: Cytoplasm
  Function: Component of the proteasome core, a large protease complex with broad specificity involved in protein degradation.
  Evidence for the pathway: by sequence model
Member: Prokaryotic ubiquitin-like protein Pup, gene pup (ML1321), UniProt Q9ZBE0
  Function: Protein modifier that is covalently attached to lysine residues of substrate proteins, thereby targeting them for proteasomal degradation. The tagging system is termed pupylation.
  Evidence for the pathway: by sequence model
